A compound

Properties:
- Formula: C20H28O
- Exact mass: 284.2140
- Mol weight: 284.43

Name of this compound: 17-Methyl-18,19-dinor-17alpha-pregna-4,13-dien-3-one
KEGG compound C15170

Cross-references:
- PubChem: 17396167
- ChEBI: 79688
- NIKKAJI: J2.793.230D
